Complex: RB1-TFAP2A complex
Species: Canis lupus familiaris
Database: CORUM
Functions: positive regulation of transcription, DNA-templated
Purification: coimmunoprecipitation
Reference: PMID 9632747

Subunits (2):
- RB1 (RB transcriptional corepressor 1): Retinoblastoma protein
- TFAP2A (transcription factor AP-2 alpha): Transcription factor AP-2 alpha
